Uridine Diphosphate Glucose
Salmo salar, Comparative Toxicogenomics Database, MeSH D014532

Effects on cell and tissue processes:
- [Dichlorodiphenyl Dichloroethylene affects cellular carbohydrate metabolic process] which results in decreased abundance of Uridine Diphosphate Glucose, in Hepatocytes, Cells, Cultured (PMID 29148584)
